A compound

Properties:
Formula: C22H22O10
Exact mass: 446.1213
Mol weight: 446.40

Reactions:
Glycitein + UDP-glucose <=> this compound + UDP (R07718, EC 2.4.1.170)
this compound + Malonyl-CoA <=> Malonylglycitin + CoA (R07719, EC 2.3.1.115)

Pathways:
Isoflavonoid biosynthesis (map00943)

Classification:
Lipids > PK  Polyketides > PK12 Flavonoids > PK1205 Isoflavonoids
Phytochemical compounds > Flavonoids > Isoflavonoids > Isoflavones
Glycosides > O-glycosides > Flavonoid glycosides > Isoflavones
Dietary phytochemicals [br08012.html] > Flavonoids

The compound described above: Glycitin
KEGG compound C16195
Also called: Glycitein 7-O-glucoside

Cross-references:
CAS: 40246-10-4
PubChem: 47205503
LIPIDMAPS: LMPK12050096
KNApSAcK: C00010089
NIKKAJI: J396.591K
